# pghB to yjqC operon

Organism: Bacillus subtilis 168
Source: SubtiWiki

Genes in order:
1. pghB (BSU_12480): phage-derived gamma polyglutamic acid hydrolase
2. yjqC (BSU_12490): spore coat protein
